Pathway: L-tryptophan degradation via pyruvate pathway
Organism: Escherichia fergusonii (strain ATCC 35469 / DSM 13698 / CCUG 18766 / IAM 14443 / JCM 21226 / LMG 7866 / NBRC 102419 / NCTC 12128 / CDC 0568-73)

Class: Amino-acid degradation

Sub-pathway: indole and pyruvate from L-tryptophan
Step 1 of 1: Tryptophanase, gene tnaA (EFER_4004), UniProt B7LK50, EC 4.1.99.1
  L-tryptophan + H2O = indole + pyruvate + NH4(+) [RHEA:19553]
  Cofactors: pyridoxal 5'-phosphate
  Evidence for the pathway: by sequence model
